Organism: Sulfitobacter sp. EE-36
Source: RegPrecise 3
Regulator type: RNA regulatory element
Size: 1 genes in 1 operons
Method: comparative genomics reconstruction; positions are relative to the first gene's start codon

Regulated operons:
Operon ribH2
  Element: TCCCTATTCTCAGGG... at -240 (score 99.5)
  ribH2 (EE36_07868): 6,7-dimethyl-8-ribityllumazine synthase (EC 2.5.1.9)

Regulon: FMN regulon
Biological process: Riboflavin biosynthesis
Effector: Flavin mononucleotide
Regulator family: RF00050
Regulog: FMN - Rhodobacterales
